Compound: 7-Carboxy-4-methyl-3,5-dioxoheptanoyl-CoA
KEGG compound C23025

[Properties]
  Formula: C30H46N7O21P3S
  Exact mass: 965.1680
  Mol weight: 965.71

[Reactions]
  7-Carboxy-3-hydroxy-4-methyl-5-oxoheptanoyl-CoA <=> 7-Carboxy-4-methyl-3,5-dioxoheptanoyl-CoA (R13486)
  7-Carboxy-4-methyl-3,5-dioxoheptanoyl-CoA + CoA <=> 5-Carboxy-2-methyl-3-oxopentanoyl-CoA + Acetyl-CoA (R13487)

[Pathways]
  Steroid degradation (map00984)
  Microbial metabolism in diverse environments (map01120)

[Cross-references]
  PubChem: 507530384
